Category: HAD-like hydrolase superfamily, SerB
Organism: Homo sapiens
Source: UniProt family, family

Members (2):
PSPH, PSPHP1